bisphenol A
Oryzias, Comparative Toxicogenomics Database, MeSH C006780

Interactions in context:
- bisphenol A binds to and results in increased activity of ESR1 protein (PMID 15952375)
